A drug group

[Class]
* Neuropsychiatric agent
* DG01472  Dopamine agonist
* DG01964  Ergot alkaloid
* DG01967  Antiparkinson agent

The drug group described above: Pergolide
KEGG drug group DG00861

[Members]
* D08339  Pergolide (INN)
* D00502  Pergolide mesylate (USP); Pergolide mesilate (JAN)  <JP>

[Comment]
* ATC code: N04BC02
